CUL2
Organism: Homo sapiens

Complexes listed under this subunit:
1. CUL2, ELOC, ELOB, FNIP1, FEM1B [PDB; PDB:8je2]
2. COMMD1 ubiquitin ligase: SOCS1, CUL2, ELOC, ELOB, COMMD1 [SPIKE]
3. CCDC22-COMMD1-CUL2 complex: CCDC22, CUL2, COMMD1 [CORUM; PMID 23563313]
4. CUL2 x2, ELOC x2, ELOB x2, APPBP2 x2 [PDB; PDB:8jal, PDB:8jau, PDB:8jar]
5. PRAME-Cullin2 ubiquitin ligase complex: PRAME, CUL2 [CORUM; PMID 21822215]
6. Ubiquitin E3 ligase (Med8, Tceb1, Tceb2, Cul2, Rbx1): CUL2, MED8 [Compleat; PMID 12149480]
7. Ubiquitin E3 ligase (VHL, TCEB1, TCEB2, CUL2): VHL, CUL2, ELOC, ELOB [CORUM, Compleat, PDB; PMID 9122164; PDB:4wqo]